Pcdh1 (MGI:MGI:104692)
GO-CAM causal activity model. Organism: Mus musculus.

Annotated activities:
- Pcdh1 acts causally upstream of or within homophilic cell-cell adhesion [PMID 8575755]
- Pcdh1 acts causally upstream of or within calcium-dependent cell-cell adhesion [PMID 8575755]
- Pcdh1 has protein binding; input Ppp1ca [PMID 15905963]
Other statements:
- Pcdh1 (located in cell-cell junction) [PMID 8575755]
- Pcdh1 (located in plasma membrane) [PMID 8575755]